PSMG2 (proteasome (prosome, macropain) assembly chaperone 2)
Signalling relations curated in SPIKE. Organism: Homo sapiens.

Interacts with: FBLN2 (IP) [PMID 16713569]